A biochemical reaction

Equation:
Delphinidin 3-O-(6''-O-malonyl)-beta-D-glucoside + UDP-glucose <=> Delphinidin 3-O-(6''-O-malonyl)-beta-glucoside-3'-O-beta-glucoside + UDP

Compounds:
* UDP (C00015, C9H14N2O12P2)
* UDP-glucose (C00029, C15H24N2O17P2)
* Delphinidin 3-O-(6''-O-malonyl)-beta-D-glucoside (C16301, C24H23O15)
* Delphinidin 3-O-(6''-O-malonyl)-beta-glucoside-3'-O-beta-glucoside (C16304, C30H33O20)

Substrate-product pairs:
* UDP / UDP-glucose (RC00005)
* Delphinidin 3-O-(6''-O-malonyl)-beta-D-glucoside / Delphinidin 3-O-(6''-O-malonyl)-beta-glucoside-3'-O-beta-glucoside (RC00171)

Pathways:
* Anthocyanin biosynthesis (map00942)

This reaction is UDP-glucose:delphinidin 3'-O-beta-D-glucosyltransferase.
KEGG reaction R07913

Enzymes:
* delphinidin 3,5-di-O-glucoside 3'-O-glucosyltransferase (EC 2.4.1.238)
* delphinidin 3',5'-O-glucosyltransferase (EC 2.4.1.249)

Orthologs:
* anthocyanin 3'-O-beta-glucosyltransferase (K12939)

Cross-references:
* RHEA: 26501
